Smallbone2013 - Yeast metabolic model with modular rate law (BioModels BIOMD0000000472): Citrate cycle (TCA cycle)
Organism: Saccharomyces cerevisiae S288C
6 reactions.
The model assigns no subsystems; reactions are grouped by the KEGG pathway of their KEGG reaction, so a group may be only a fragment of its pathway.

1. citrate to cis-aconitate(3-)
   citrate <-> cis-aconitate  (cell)
   KEGG R01325

2. cis-aconitate(3-) to isocitrate
   cis-aconitate <-> isocitrate  (cell)
   KEGG R01900

3. isocitrate dehydrogenase (NAD+)
   isocitrate + NAD <-> 2-oxoglutarate + CO2 + NADH  (cell)
   KEGG R00709

4. fumarase
   fumarate <-> (S)-malate  (cell)
   KEGG R01082

5. malate dehydrogenase
   (S)-malate + NAD <-> NADH + oxaloacetate  (cell)
   KEGG R00342

6. pyruvate carboxylase
   ATP + bicarbonate + pyruvate <-> ADP + oxaloacetate + phosphate  (cell)
   KEGG R00344